CACTIN (Homo sapiens): relations recorded in Comparative Toxicogenomics Database

CACTIN is affected by FR900359 [PMID 37730182]; Resveratrol [PMID 23557933]; aristolochic acid A [PMID 33212167]; cisplatin [PMID 27392435]; cobalt dichloride [PMID 19376846]; fulvestrant [PMID 31601247]; ribonucleotide; sodium arsenite [PMID 34032870]; temozolomide [PMID 31758290]; urethane [PMID 28818685]; valproic acid [PMID 29154799]; zoledronic acid [PMID 28871336].